AFF4: innate immunity interactions
Curated in InnateDB. Organism: Homo sapiens.

- AP2B1 interacts with AFF4 (physical association). two hybrid, PMID 25416956